Pathway figure: Gut-liver-immune regulation mediated by SBAs
Paper: Immunomodulatory role of gut microbial metabolites: mechanistic insights and therapeutic frontiers. Li Zeng, et al. Front Microbiol. 2025;16(NA). PMC12484209, F3
Possible Homo sapiens genes, matched automatically to the figure's text: AHR, FXR1, NLRP3, IL10

Caption: Schematic illustration of gut-liver-immune regulation mediated by SBAs. PBAs are synthesized in the liver and secreted into the intestinal lumen, where they are transformed by the gut microbiota, primarily Clostridium and Bacteroides species, into SBAs, such as DCA and LCA, via microbial 7α-dehydroxylation. These SBAs are reabsorbed into enterocytes through active transporters, including the acid transporter and the organic solute transporter organic solute transporter α/β, and re-enter the liver via the portal vein as part of the enterohepatic circulation. As bioactive signaling molecules, SBAs function as ligands for both nuclear and membrane receptors, such as FXR, TGR5, and AhR, which are differentially expressed across epithelial cells, hepatic Kupffer cells, DCs, and macrophages. In both intestinal and hepatic immune cells, FXR activation suppresses NLRP3 inflammasome assembly and dampens the production of proinflammatory cytokines, including IL-1β, IL-6, and TNF-α. FXR also strengthens epithelial barrier integrity by promoting the expression of tight junction proteins such as ZO-1. In macrophages, TGR5 activation enhances cyclic adenosine monophosphate/protein kinase A signaling, thereby attenuating NF-κB-driven inflammatory responses. AhR ligands derived from SBAs further regulate adaptive immunity by promoting regulatory Treg differentiation and enhancing the secretion of IL-10 and TGF-β while concurrently suppressing Th17 polarization. These convergent signaling pathways collectively contribute to mucosal immune tolerance and support the activation of IgA+ B cells, thereby promoting intestinal immune homeostasis
